Reaction: a 4-saturated (2E)-enoyl-CoA (MNXM728526) + H2O (WATER) = a 2,3,4-saturated (3R)-3-hydroxyacyl-CoA (MNXM731620)
Not balanced or not checked.
Compounds:
- a 4-saturated (2E)-enoyl-CoA (MNXM728526; chebi:85097), C25H35N7O17P3S*, charge -4, SMILES [*]C/C=C/C(=O)SCCNC(=O)CCNC(=O)[C@H](O)C(C)(C)COP(=O)([O-])OP(=O)([O-])OC[C@H]1O[C@@H](N2C=NC3=C2N=CN=C3N)[C@H](O)[C@@H]1OP(=O)([O-])[O-]
- H2O (WATER; mnx:WATER), H2O, charge 0, SMILES [H]O[H]
- a 2,3,4-saturated (3R)-3-hydroxyacyl-CoA (MNXM731620; metacycM:D-3-HYDROXYACYL-COA), C25H37N7O18P3S*, charge -4, SMILES [*]C[C@@H](O)CC(=O)SCCNC(=O)CCNC(=O)[C@H](O)C(C)(C)COP(=O)([O-])OP(=O)([O-])OC[C@H]1O[C@@H](N2C=NC3=C2N=CN=C3N)[C@H](O)[C@@H]1OP(=O)([O-])[O-]

The same reaction in each source database:
- MetaCyc: a 2,3,4-saturated (3R)-3-hydroxyacyl-CoA <=> a (2E)-2-enoyl-CoA + H2O

Names: enoyl-CoA hydratase 2
EC numbers: 4.2.1.119 (enoyl-CoA hydratase 2)
Source identifiers: MetaCyc RXN-7699
MetaNetX MNXR150603
